Pathway figure: Schematic diagram showing major GPCR signaling pathways
Paper: Luciferase Reporter Assay System for Deciphering GPCR Pathways. Zhijie Cheng, et al. Curr Chem Genomics. 2010;4:84-91. PMC3040460, F1
Possible Homo sapiens genes, matched automatically to the figure's text: PLCZ1, PLCG1, PLCD4, PRKCA, GAA, PLCG2, ETFA, PRKCB, PLCD1, PRKCD, PRKCH, MAPK3, ADCY10, PLCB4, ADCY9, ADCY4, ARAF, MAPK1, ADCY2, PRKCE, PLCB2, PLCB3, ADCY8, PLCE1, ADCY7, PRKCG, RAF1, ADCY6, PRKD3, ADCY1, ADCY3, PRKCQ, PLCB1, RHOA, PLCD3, ADCY5, PRKCZ, PRKCI, BRAF

Caption: Schematic diagram showing major GPCR signaling pathways. Upon stimulation, Gs coupled receptors activate adenylyl cyclase (AC) resulting in an increase of cAMP; Gi-coupled receptors inhibit AC, and the βγ subunits activate ERK pathway; Gq coupled receptors activate phospholipase C (PLC) to produce inositol trisphosphate (IP3) and diacylglycerol (DAG), which in turn increases intracellular calcium concentration (Ca2+); G12-coupled receptors activate small G protein RhoA GTPase.
